In Silico Genomic and Metabolic Atlas of Limosilactobacillus reuteri DSM 20016: An Insight into Human Health
In Silico Genomic and Metabolic Atlas of Limosilactobacillus reuteri DSM 20016: An Insight into Human Health. Paisleigh Smythe, et al. Microorganisms. 2022 Jul;10(7):1341. PMC9320016, F11

STRING network map detailing the Sec pathway (medium confidence, 0.400) along with five first shell interactors—all of which exist as ribosomal proteins. The analysis suggests that the Sec transportation pathway is closely related to translation within L. reuteri DSM 20016. (https://string-db.org/ (accessed on 10 September 2020)) [].
